Variant: ELOVL1 mutation
KEGG variant 64834v1, Homo sapiens
Type: Loss of function
Gene: ELOVL1  very long chain fatty acid elongase 1 isoform 1

Variations
- mutations; OmimVar: 611813

Networks
- Cornified envelope formation (nt06545)

Diseases
- Ichthyotic keratoderma, spasticity, hypomyelination, and dysmorphic facial features (H02675)

References
- Kutkowska-Kazmierczak A et al. Dominant ELOVL1 mutation causes neurological disorder with ichthyotic keratoderma, spasticity, hypomyelination and dysmorphic features. J Med Genet 55:408-414 (2018) doi:10.1136/jmedgenet-2017-105172
